Pathway figure: RNA-Seq of the Caribbean reef-building coral Orbicella faveolata (Scleractinia-Merulinidae) under bleaching and disease stress expands models of coral innate immunity
Paper: RNA-Seq of the Caribbean reef-building coral Orbicella faveolata (Scleractinia-Merulinidae) under bleaching and disease stress expands models of coral innate immunity. David A. Anderson, et al. PeerJ. 2016;4:e1616. PMC4768675, F9
Text mining of the figure suggests these Homo sapiens genes: CYLD, ATG12, ATG5, DHX58, MAVS, UNK

Caption: Ubiquitin thioesterase CYLD (CYLD), ATP-dependent RNA helicase DDX58 (RIG-I), interferon-induced helicase C domain-containing protein 1 (MDA5), dihydroxyacetone kinase (DAK), ATP-dependent RNA helicase DHX58 (DHX58), autophagy-related protein 5 (ATG5), autophagy-related protein (ATG12), Nod-like receptor (NLR), mitochondrial antiviral-signaling protein (MAVS), transmembrane protein 173 (STING), TNF receptor-associated factor 3 (TRAF), mitogen-activated protein kinase kinase kinase 7 (TAK), TAK1-binding protein 1 (TAB), c-Jun N-terminal kinase (JNK), mitogen-activated protein kinase 1 or 3 (ERK), p38 MAP kinase (p38), nuclear factor kappa beta (NFKB), mitogen-activated protein kinase kinase kinase 1 (MAPK).
